# NFKBIE
Organism: Homo sapiens
Identifier: O00221
Protein name: NF-kappa-B inhibitor epsilon

Regulation collected from pathway and interaction resources:
CHUK (Inhibitor of nuclear factor kappa-B kinase subunit alpha) activates NFKBIE [PhosphoPoint, SPIKE, Wang; PMID 14743216, 17145710]
IKBKB (Inhibitor of nuclear factor kappa-B kinase subunit beta) activates NFKBIE [InnateDB, Macrophage, Wang; PMID 10320352, 15218526]
IKBKG (NF-kappa-B essential modulator) activates NFKBIE [SPIKE, Wang; PMID 14743216, 17145710]
PRKDC (DNA-dependent protein kinase catalytic subunit) acts on NFKBIE [PhosphoPoint, SPIKE; PMID 14743216, 17145710]
PRKACA (cAMP-dependent protein kinase catalytic subunit alpha) acts on NFKBIE [NRF2ome; PMID 9660950]
FOXP3 (Forkhead box protein P3) regulates transcription of NFKBIE [HTRIdb; PMID 20554955]
Binding partners, no direction known: ANKHD1 [HINT, Lit-BM-17, SPIKE; PMID 14743216, 21988832, 17145710]; BTRC [LMPID, NetPath, SPIKE, Wang; PMID 10497169, 14743216]; C1QBP [Lit-BM-17, SPIKE; PMID 14743216, 21988832, 17145710]; CUL1 [CancerCellMap, HPRD, NetPath, SPIKE, Wang; PMID 14743216, 17145710]; IL1A [HPRD, SPIKE; PMID 10998424, 16189514]; JUP [HPRD, SPIKE; PMID 16189514]; NFKB2 [CancerCellMap, HINT, HPRD, InnateDB, Lit-BM-17, NetPath, SPIKE, Wang; PMID 9315679, 14743216, 9135156, 17145710]; PPP6C [CancerCellMap, HPRD, NetPath, SPIKE, Wang; PMID 14743216, 17145710]; PPP6R1 [HINT, InnateDB, SPIKE; PMID 14743216, 16769727, 17145710]; PPP6R2 [HINT, InnateDB, SPIKE; PMID 14743216, 16769727, 17145710]; REL [BioGRID, CancerCellMap, HINT, HPRD, InnateDB, IntAct, Macrophage, NetPath, SPIKE, Wang; PMID 8415639, 14743216, 9135156, 33961781, 9315679, 10706725, 10497169, 15145317, 15371334, 16513645, 9405619, 9597130, 17145710]; RELA [CancerCellMap, HINT, HPRD, InnateDB, IntAct, Lit-BM-17, Macrophage, NetPath, SPIKE, Wang; PMID 14743216, 9315679, 15722553, 35271311, 9135156, 21988832, 10497169, 15371334, 9405619, 9597130, 17145710]; RELB [HINT, IntAct, SPIKE; PMID 14743216, 33961781, 17145710]; SKP1 [CancerCellMap, HPRD, NetPath, SPIKE, Wang; PMID 14743216, 17145710]

Intercellular roles and location: intracellular
NetPath pathways: Tumor necrosis factor (TNF) alpha